Synthetic Methods for the Preparation of Conformationally Restricted Analogues of Nicotine
Synthetic Methods for the Preparation of Conformationally Restricted Analogues of Nicotine. Biswajit Panda, et al. Molecules. 2021 Dec;26(24):7544. PMC8706964, SF1

Synthesis of conformationally restricted nicotine analogue 3, developed in 1978 by Catka and Leete []. The catalytic species involved in the synthetic pathway are indicated in blue.
